EC 3.1.3.112: 4'-phosphooxetanocin A phosphatase

Class: Hydrolases (EC 3.-.-.-) > Acting on ester bonds (EC 3.1.-.-) > Phosphoric monoester hydrolases (EC 3.1.3.-)
Reaction catalysed:
- 4'-phosphooxetanocin A + H2O = oxetanocin A + phosphate
Rhea reactions: 4'-phosphooxetanocin A + H2O = oxetanocin A + phosphate (RHEA:81367)
Comments:
- The enzyme can catalyze the sequential hydrolysis of tri-, di-, and mono-phosphorylated oxetanocin A compounds, releasing one molecule of inorganic phosphate at a time.
- The active site switches from a dinuclear to a mononuclear metal center as phosphates are eliminated from the substrate.
Cofactors recorded on its proteins: Mg(2+) (1), Co(2+) (1), Mn(2+) (1)

Swiss-Prot proteins (1 in 1 organisms):
- Priestia megaterium (Bacillus megaterium): oxsA (O24769)
